Pathway figure: Regulation and coordination of the different DNA damage responses in Drosophila
Paper: Regulation and coordination of the different DNA damage responses in Drosophila . Antonio Baonza, et al. Front Cell Dev Biol. 2022;10:993257. PMC9486394, F2
Possible Homo sapiens genes, matched automatically to the figure's text: OGA, ATR, CDK1, ATM

Caption: DNA damage can lead to different outcomes depending on the cell cycle stage of the cell. (A) In cycling cells, IR activates p53 through the DDR pathway. The presence of an active CycB/Cdk1complex facilitates the binding of p53 to the proapoptotic genes and therefore the induction of apoptosis. (B) In induced cell cycle arrested cells p53 is initially activated by DDR pathway, however since these cells do not have active Cdk1, p53 fails to induce the expression of rpr and hid. (C) In embryonic post-mitotic cells, the epigenetic silencing of the IRER interferes with the ability of p53 to regulate the expression of the proapoptotic genes. (D) In endocycle cells even though the DDR pathway is active in response to IR, apoptosis is not induced. This is due to at least two mechanisms of control. On one hand, an epigenetic silencing at the regulatory region of the proapoptotic genes blocks the ability of p53 to induce their expression. Secondly, the levels of p53 in these cells are significatively lower that in mitotic tissues through p53 targeted degradation by the proteasome. Created with BioRender.com.
